Ligand: Robo3
Organism: Mus musculus
Protein name: Roundabout homolog 3

Receptors in cell-cell communication lists:
- Ncam1 (Neural cell adhesion molecule 1): listed by Baccin 2020, ConnectomeDB2025; most lists have ligand and receptor the other way round; inferred from the human pair; membrane ligand; curators' verdict: correct; PMID 16226035
- Robo1 (Roundabout homolog 1): listed by ConnectomeDB2025; PMID 16226035
- Robo3 (Roundabout homolog 3): listed by ConnectomeDB2025; PMID 16226035